CiLCS , Cytochrome P450 (MITE MITE0000215; uniprot UPI0027990047, genpept WFU92790.1)

Cofactors: Heme, Fe
lactucin synthase

Reaction 1: hydroxylation. Converts 8-deoxylactucin to lactucin
  C=C1C(=O)O[C@@H]2[C@H]3C(CO)=CC(=O)C3=C(C)CC[C@@H]12 => C=C1C(=O)O[C@@H]2[C@H]3C(CO)=CC(=O)C3=C(C)C[C@H](O)[C@@H]12 [intermediate]
  reaction SMARTS: [#6:1]=[#6:2]1-[#6@:19]2-[#6@@:6](-[#6@@:7]3-[#6:14](=[#6:15](-[#6:17]-[#6:18]/2)-[#6:16])-[#6:12](=[#8:13])-[#6:11]=[#6:8]/3-[#6:9]-[#8:10])\[#8:5]-[#6:3]-1=[#8:4]>>[#6:1]=[#6:2]1/[#6@:19]2-[#6@@:6](-[#6@@:7]3-[#6:14](=[#6:15](-[#6:17]-[#6@@:18]-2\[#8])-[#6:16])-[#6:12](=[#8:13])-[#6:11]=[#6:8]/3-[#6:9]-[#8:10])\[#8:5]-[#6:3]-1=[#8:4]
  evidence: Heterologous expression, In vitro assay, Knock-out studies; doi:10.1021/acs.jafc.2c08959

References: doi:10.1021/acs.jafc.2c08959